MNXR103929: RE3495

Reaction: Leukotriene C5 (MNXM1103674) = Leukotriene A5 (MNXM163421) + 2 H(+) (MNXM1) + glutathione (MNXM490899)
Mass and charge balanced.
Compounds:
- Leukotriene C5 (MNXM1103674; chebi:172777), C30H45N3O9S, charge 0, SMILES CC/C=C\C/C=C\C/C=C\C=C\C=C\[C@@H](SC[C@H](NC(=O)CC[C@@H](N)C(=O)O)C(=O)NCC(=O)O)[C@@H](O)CCCC(=O)O
- Leukotriene A5 (MNXM163421; biggM:CE7079), C20H27O3, charge -1, SMILES CC/C=C/C/C=C\C/C=C\C=C\C=C\[C@@H]1O[C@H]1CCCC(=O)[O-]
- H(+) (MNXM1; mnx:PROTON), H, charge 1, SMILES [H+]
- glutathione (MNXM490899; chebi:57925), C10H16N3O6S, charge -1, SMILES [NH3+][C@@H](CCC(=O)N[C@@H](CS)C(=O)NCC(=O)[O-])C(=O)[O-]

The same reaction in each source database:
- BiGG RE3495C (RE3495): Leukotriene C5 = Reduced glutathione + Leukotriene A5
- VMH RE3495C: Reduced glutathione + leukotriene A5 => leukotriene C5
